A KEGG ortholog group

## Functional classification
* KEGG Orthology (KO) > Brite Hierarchies > Protein families: genetic information processing > Ribosome biogenesis
* Ribosome biogenesis > Eukaryotic type > Pre-60S particles > Other pre-60S particles

Name of this ortholog: ribosome biogenesis protein SSF1/2
KEGG ortholog K14859
Symbol: SSF1_2

## Genes in model organisms
* Homo sapiens (human): PPAN, PPAN-P2RY11
* Mus musculus (house mouse): Ppan
* Drosophila melanogaster (fruit fly): ppan
* Caenorhabditis elegans (nematode): lpd-6
* Saccharomyces cerevisiae (budding yeast): SSF2, SSF1
* Arabidopsis thaliana (thale cress): PPAN
* Rattus norvegicus (rat): Ppan
* Danio rerio (zebrafish): ppan
* Schizosaccharomyces pombe (fission yeast): SPOM_SPAC1B9.03C
* Oryza sativa japonica (Japanese rice): 4332803

## References
* Bogengruber E et al. Functional analysis in yeast of the Brix protein superfamily involved in the biogenesis of ribosomes. FEMS Yeast Res 3:35-43 (2003) doi:10.1111/j.1567-1364.2003.tb00136.x
